Pathway: purine nucleoside salvage
Organism: Plasmodium falciparum

Class: Purine metabolism

Member: Purine nucleoside phosphorylase, gene PNP, UniProt Q8T9Z7, EC 2.4.2.1, 2.4.2.44
  inosine + phosphate = alpha-D-ribose 1-phosphate + hypoxanthine [RHEA:27646] PMID:11707439, PMID:30602534
  guanosine + phosphate = alpha-D-ribose 1-phosphate + guanine [RHEA:13233] PMID:11707439
  2'-deoxyguanosine + phosphate = 2-deoxy-alpha-D-ribose 1-phosphate + guanine [RHEA:27738] PMID:11707439
  2'-deoxyinosine + phosphate = 2-deoxy-alpha-D-ribose 1-phosphate + hypoxanthine [RHEA:27750] PMID:11707439
  S-methyl-5'-thioinosine + phosphate = 5-(methylsulfanyl)-alpha-D-ribose 1-phosphate + hypoxanthine [RHEA:30643]
  Regulation: Inhibited by Immucillin-H (PubMed:11707439, PubMed:30602534). Inhibited by antimalaria drugs quinine and mefloquine (PubMed:30602534).
  Evidence for the pathway: experimental (PMID:11707439)
